Pathway figure: Proposed scheme for PAHSA synthesis
Paper: Nrf2-Mediated Antioxidant Defense and Peroxiredoxin 6 Are Linked to Biosynthesis of Palmitic Acid Ester of 9-Hydroxystearic Acid. Ondrej Kuda, et al. Diabetes. 2018 Jun;67(6):1190-1199. PMC6463562, Figure 6
Candidate Homo sapiens genes, from OCR of the figure and alias matching: FASN, ACLY, ADTRP, AIG1, BAAT, PRDX6, MGST1, MGST3

Caption: Proposed scheme for PAHSA synthesis. DNL from glucose to palmitate is controlled by ChREBP. Membrane phospholipids (PhL) are oxidized to phospholipid hydroperoxide (PhL-OOH), which is further converted to a phospholipid with the hydroxy fatty acid (PhL-OH) via GSH-dependent peroxidases. The hydroxy fatty acid (HSA) is liberated from the PhL-OH and subsequently coupled to acyl-CoA coming from the DNL pathway (PA), yielding a PAHSA, which can be later degraded by specific hydrolases. While DNL from glucose is an essential prerequisite for PAHSA synthesis, Nrf2 overexpression limits the DNL pathway. Therefore, it seems plausible that fine-tuning of enzymatic and nonenzymatic cellular antioxidant defenses and coordination with the DNL pathway is needed for PAHSA synthesis and that substrate specificity of peroxidases/phospholipases might play a role in the synthesis of individual regioisomers.
